Caption: Pathway for the asymmetric synthesis of BCBs.
Paper: Memory of Chirality as a Prominent Pathway for the Synthesis of Natural Products through Chiral Intermediates. Tomas Hardwick, et al. ChemistryOpen. 2018 Jun;7(6):484-487. PMC6010782, SF5
Pathway figure: Pathway for the asymmetric synthesis of BCBs
